Kinetic measurements of one enzymatic reaction
Oryctolagus cuniculus: 7alpha-hydroxycholest-4-en-3-one 12alpha-hydroxylase (EC 1.14.18.8), CYP8B1 (O02766). Source: Purification and characterization of 7 alpha-hydroxy-4-cholesten-3-one 12 alpha-monooxygenase (PMID 6806291).
  - forward direction; tissue liver; pH 7, 30 °C; Km(7alpha-Hydroxycholest-4-en-3-one) 2.7e-05 M, concentration(7alpha-Hydroxycholest-4-en-3-one) 0 to 6.6e-05 M, concentration(NADPH) 0.0003333 M

Reaction: H+ + NADPH + O2 + 7alpha-Hydroxycholest-4-en-3-one <-> H2O + NADP+ + 7alpha,12alpha-Dihydroxycholest-4-en-3-one (SABIO-RK)
MetaNetX Reaction: MNXR145874
Rhea Reaction: 10506